Data on one enzyme class from the literature (BRENDA) (part 1 of 8)
Reaction: D-glucose + NAD(P)+ = D-glucono-1,5-lactone + NAD(P)H + H+

Reaction and mechanism:
- D-glucose + NAD(P)+ = D-glucono-1,5-lactone + NAD(P)H + H+ (ordered bi bi mechanism); Bos taurus [Campbell 1982]
- D-glucose + NAD(P)+ = D-glucono-1,5-lactone + NAD(P)H + H+ (ordered bi bi mechanism, formation of ternary complexes, NADP+ adds first, NADPH formed dissociates last, for reverse reaction, NADPH adds first, NADP+ leaves last); Halobacterium salinarum [Bhaumik 1999]
- D-glucose + NAD(P)+ = D-glucono-1,5-lactone + NAD(P)H + H+ (sequential ordered bi-bi mechanism); Sulfurisphaera tokodaii [Ohshima 2003]
- D-glucose + NAD(P)+ = D-glucono-1,5-lactone + NAD(P)H + H+ sequential type ordered bibi mechnanism; Haloferax mediterranei [Pire 2004]

Natural substrates and products:
- beta-D-glucose + NAD(P)(+) => D-glucono-1,5-lactone + NAD(P)H (the enzyme might represent the major player in glucose catabolism via the branched Entner-Doudoroff pathway); Saccharolobus solfataricus [Haferkamp 2011a]
- beta-D-glucose + NAD(P)+ -> D-glucono-1,5-lactone + NAD(P)H + H+; Sulfurisphaera tokodaii, Sulfurisphaera tokodaii 7 [Ohshima 2003]
- beta-D-glucose + NAD(P)+ -> D-glucono-1,5-lactone + NAD(P)H + H+ (enzyme plays a role in germination); Bacillus subtilis, Bacillus subtilis NS168I-2 [Strauss 1983]
- beta-D-glucose + NAD(P)+ -> D-glucono-1,5-lactone + NAD(P)H + H+ (multifunctional enzyme is involved in several catabolic sugar pathways in the endoplasmic reticulum); Bos taurus [Campbell 1982]
- beta-D-glucose + NAD(P)+ => D-glucono-1,5-lactone + NAD(P)H + H+ (first step of the non-phosphorylative Entner-Doudoroff pathway); Saccharolobus solfataricus [Lamble 2003]
- beta-D-glucose + NADP+ -> D-glucono-1,5-lactone + NADPH + H+ (GDH-2 is absolutely specific for D-glucose. D-galactose, D-allose, D-mannose, D-xylose, L-arabinose, D-ribose, D-xylose, D-arabinose, L-xylose, D-glucosamine, 2-deoxy-D-glucose, D-fucose, D-lactose, D-maltose, D-fructose and ethanol were not used as substrates. kcat/Km of NADP+ is about 8fold higher compared to kcat/Km of NAD+); Saccharolobus solfataricus [Haferkamp 2011a]
- D-glucose + NAD(P)+ -> D-glucono-1,5-lactone + NAD(P)H + H+; Priestia megaterium, Priestia megaterium IWG3 [Qian 2020]
- D-glucose + NAD+ -> D-glucono-1,5-lactone + NADH + H+; Bacillus amyloliquefaciens, Bacillus amyloliquefaciens SB5, Thermoplasma acidophilum, Bacillus subtilis, Lysinibacillus sphaericus, Lysinibacillus sphaericus G10, Bacillus thuringiensis serovar kurstaki, Bacillus thuringiensis serovar kurstaki KCCM 11429 [Pongtharangkul 2015, Yu 2016, Gao 2016, Ding 2013, Lu 2014, Hyun 2016]
- D-glucose + NADP+ -> D-glucono-1,5-lactone + NADPH + H+; Bacillus amyloliquefaciens, Bacillus amyloliquefaciens SB5, Thermoplasma acidophilum, Bacillus subtilis, Lysinibacillus sphaericus, Lysinibacillus sphaericus G10, Bacillus thuringiensis serovar kurstaki, Bacillus thuringiensis serovar kurstaki KCCM 11429 [Pongtharangkul 2015, Yu 2016, Gao 2016, Ding 2013, Lu 2014, Hyun 2016]

Substrates and products:
- Cys residues are not involved in the catalytic site; Burkholderia cepacia [Inose 2003]
- D-ribose, maltose, lactose and sucrose are poor substrates, no activity with D-allose, D-arabinose, and D-mannose; Saccharolobus solfataricus [Lamble 2003]
- broad substrate specificity, no activity with D-mannose, D-ribose, and glucose 6-phosphate, cofactor specificity depends on the sugar sustrate; Sulfurisphaera tokodaii, Sulfurisphaera tokodaii 7 [Ohshima 2003]
- no activity of wild-type and mutant enzymes with sucrose; Priestia megaterium [Baik 2003]
- no activity with D-galactose, D-ribose, D-fructose, and myo-inositol with NAD+ as the cosubstrate; Priestia megaterium, Priestia megaterium M1286 [Heilmann 1988]
- no activity with N-acetyl-D-glucosamine, D-glucose-6-phosphate, D-arabinose, D-ribose, and myo-inositol; Priestia megaterium, Priestia megaterium IAM 1030, Priestia megaterium IWG3 [Mitamura 1989]
- no activity with sucrose; Bacillus thuringiensis serovar kurstaki, Bacillus thuringiensis serovar kurstaki KCCM 11429 [Hyun 2016]
- no substrates: D-allose, D-mannose, L-arabinose, D-ribose, D-arabinose, L-xylose, D-glucosamine, 2-deoxy-D-glucose, D-fucose, D-lactose, D-maltose, D-fructose, ethanol; Saccharolobus solfataricus, Saccharolobus solfataricus DSM 1617 [Haferkamp 2011b]
- 2-amino-2-deoxy-D-glucose + NAD(P)+ -> ?; Sulfurisphaera tokodaii, Sulfurisphaera tokodaii 7 [Ohshima 2003]
- 2-amino-2-deoxy-D-glucose + NAD+ -> 2-amino-2-deoxy-D-glucono-1,5-lactone + NADH + H+ (14% of the activity with D-glucose); Priestia megaterium [Pauly 1975]
- 2-amino-2-deoxy-D-glucose + NAD+ -> 2-amino-2-deoxy-D-glucono-1,5-lactone + NADH + H+ (26% of the activity with D-glucose); Saccharolobus solfataricus [Giardina 1986]
- 2-amino-2-deoxy-D-glucose + NADP+ -> 2-amino-2-deoxy-D-glucono-1,5-lactone + NADPH + H+ (5% of the activity with D-glucose and NAD+); Saccharolobus solfataricus [Giardina 1986]
- 2-deoxy-beta-D-xylose + NAD+ <=> 2-deoxy-D-xylono-1,5-lactone + NADH + H+; Bacillus subtilis [Fujita 1977]
- 2-deoxy-D-glucose + NAD(P)+ -> ? (low activity); Saccharolobus solfataricus, Sulfurisphaera tokodaii, Sulfurisphaera tokodaii 7 [Lamble 2003, Ohshima 2003]
- 2-deoxy-D-glucose + NAD+ -> 2-deoxy-D-glucono-1,5-lactone + NADH + H+; Priestia megaterium, Enterobacter asburiae, Enterobacter asburiae PSI3 [Nagao 1992, Sharma 2005]
- 2-deoxy-D-glucose + NAD+ -> 2-deoxy-D-glucono-1,5-lactone + NADH + H+ (108% of the activity with D-glucose); Bacillus subtilis [Fujita 1977]
- 2-deoxy-D-glucose + NAD+ -> 2-deoxy-D-glucono-1,5-lactone + NADH + H+ (112% relative activity); Priestia megaterium, Priestia megaterium M1286 [Heilmann 1988]
- 2-deoxy-D-glucose + NAD+ -> 2-deoxy-D-glucono-1,5-lactone + NADH + H+ (113% of the activity with D-glucose); Bacillus sp. (in: Bacteria), Bacillus sp. (in: Bacteria) BG 1722 [Yokota 1979]
- 2-deoxy-D-glucose + NAD+ -> 2-deoxy-D-glucono-1,5-lactone + NADH + H+ (114% of the activity with D-glucose); Priestia megaterium [Pauly 1975]
- 2-deoxy-D-glucose + NAD+ -> 2-deoxy-D-glucono-1,5-lactone + NADH + H+ (12% of the activity with glucose); Saccharolobus solfataricus [Giardina 1986]
- 2-deoxy-D-glucose + NAD+ -> ?; Priestia megaterium, Priestia megaterium IAM 1030, Priestia megaterium IWG3 [Mitamura 1989]
- 2-deoxy-D-glucose + NADP+ -> 2-deoxy-D-glucono-1,5-lactone + NADPH + H+; Priestia megaterium, Bacillus subtilis [Nagao 1992, Ramaley 1983]
- 2-deoxy-D-glucose + NADP+ -> 2-deoxy-D-glucono-1,5-lactone + NADPH + H+ (103% of the activity with D-glucose and NAD+); Bacillus sp. (in: Bacteria), Bacillus sp. (in: Bacteria) BG 1722 [Yokota 1979]
- 2-deoxy-D-glucose + NADP+ -> 2-deoxy-D-glucono-1,5-lactone + NADPH + H+ (25% of the activity with D-glucose and NAD+); Saccharolobus solfataricus [Giardina 1986]
- 2-deoxy-D-glucose 6-phosphate + NAD+ -> 2-deoxy-D-glucono-1,5-lactone 6-phosphate + NADH; Oncorhynchus mykiss [Shatton 1971]
- 2-deoxy-D-glucose 6-phosphate + NADP+ -> 2-deoxy-D-glucono-1,5-lactone 6-phosphate + NADPH; Oncorhynchus mykiss [Shatton 1971]
- 6-deoxy-D-glucose + NAD(P)+ -> ?; Saccharolobus solfataricus, Sulfurisphaera tokodaii [Lamble 2003, Ohshima 2003]
- 6-deoxy-D-glucose + NAD+ -> 6-deoxy-D-glucono-1,5-lactone + NADH + H+ (66% of the activity with D-glucose); Saccharolobus solfataricus [Giardina 1986]
- 6-deoxy-D-glucose + NADP+ -> ? + NADPH (9% of the activity with D-glucose and NAD+); Saccharolobus solfataricus [Giardina 1986]
- beta-D-galactose + NAD+ -> D-galactono-1,5-lactone + NADH (6.8% of the activity as compared to D-glucose); Bacillus sp. (in: Bacteria), Bacillus sp. (in: Bacteria) ZJ [Ding 2017]
- beta-D-galactose + NADP+ -> D-galactono-1,5-lactone + NADPH; Enterobacter asburiae, Enterobacter asburiae PSI3, Saccharolobus solfataricus [Sharma 2005, Milburn 2006]
- beta-D-galactose + NADP+ -> D-galactono-1,5-lactone + NADPH (low activity); Sulfurisphaera tokodaii [Ohshima 2003]
- beta-D-galactose + NADP+ -> D-galactono-1,5-lactone + NADPH + H+; Saccharolobus solfataricus [Theodossis 2005]
- beta-D-glucose + 2,6-dichlorophenol-indophenol -> ?; Gluconacetobacter diazotrophicus, Gluconacetobacter diazotrophicus PAL 3 [Luna 2006]
- beta-D-glucose + NAD(P)+ -> D-glucono-1,5-lactone + NAD(P)H + H+; Saccharolobus solfataricus, Enterobacter asburiae, Enterobacter asburiae PSI3 [Theodossis 2005, Sharma 2005, Milburn 2006]
- beta-D-glucose + NAD(P)+ -> D-glucono-1,5-lactone + NAD(P)H + H+ (best substrate, wild-type and mutant enzymes); Priestia megaterium [Baik 2003]
- beta-D-glucose + NAD(P)+ => D-glucono-1,5-lactone + NAD(P)H + H+; Burkholderia cepacia, Saccharolobus solfataricus [Inose 2003, Lamble 2003]
- beta-D-glucose + NAD+ -> D-glucono-1,5-lactone + NADH + H+; Bos taurus, Oncorhynchus mykiss, Bacillus subtilis, Priestia megaterium, Thermoplasma acidophilum, Sus scrofa, Corynebacterium sp., Corynebacterium sp. 93-1, Corynebacterium sp. 150-1, Nostoc sp., Chlorogloeopsis fritschii, Bacillus licheniformis, Haloferax mediterranei [Tranulis 1994, Hilt 1991, Yamamot 1990, Smith 1989, Carper 1988, Maurer 1987, Hönes 1987, Carper 1983, Ramaley 1983, Kobayashi 1982, Campbell 1982, Kobayashi 1980a, Fujita 1977, Pulich 1973, Shatton 1971, Thompson 1970, Baik 2003, Pire 2004]
- beta-D-glucose + NAD+ -> D-glucono-1,5-lactone + NADH + H+ (9% of the activity with NAD+); Saccharolobus solfataricus [Giardina 1986]
- beta-D-glucose + NAD+ -> D-glucono-1,5-lactone + NADH + H+ (GDH-2 is absolutely specific for D-glucose. D-galactose, D-allose, D-mannose, D-xylose, L-arabinose, D-ribose, D-xylose, D-arabinose, L-xylose, D-glucosamine, 2-deoxy-D-glucose, D-fucose, D-lactose, D-maltose, D-fructose and ethanol were not used as substrates. kcat/Km for glucose in the reaction with NAD+ is about 8fold lower compared to kcat/Km of glucose in the reaction with NADP+); Saccharolobus solfataricus [Haferkamp 2011a]
- beta-D-glucose + NAD+ -> D-glucono-1,5-lactone + NADH + H+ (about 3times more active with NADP+ than with NAD+); Nostoc sp., Nostoc sp. MAC [Juhasz 1986]
- beta-D-glucose + NAD+ -> D-glucono-1,5-lactone + NADH + H+ (although they can utilize both NAD+ and NADP+: GlcDH-III and GlcDH-IV prefer NAD+, and GlcDH-I and GlcDH-II prefer NADP+); Priestia megaterium [Nagao 1992]
- beta-D-glucose + NAD+ -> D-glucono-1,5-lactone + NADH + H+ (the enzyme is highly specific for beta-D-glucose); Priestia megaterium [Pauly 1975]
- beta-D-glucose + NAD+ <=> D-glucono-1,5-lactone + NADH + H+ (5.9% velocity for reverse reaction compared to forward reaction at pH 8.0); Corynebacterium sp., Corynebacterium sp. 93-1 [Kobayashi 1980b]
- beta-D-glucose + NAD+ <=> D-glucono-1,5-lactone + NADH + H+ (velocities of the reverse reaction at pH 7.0 and 8.0 are 2.2% and 5.9% respectively, of the oxidative reaction); Corynebacterium sp., Corynebacterium sp. 93-1 [Kobayashi 1980b]
- beta-D-glucose + NAD+ => D-glucono-1,5-lactone + NADH (the enzyme is absolutely specific for glucose. D-Galactose, D-allose, D-mannose, D-xylose, L-arabinose, D-ribose, D-xylose, D-arabinose, L-xylose, D-glucosamine, 2-deoxy-D-glucose, D-fucose, D-lactose, D-maltose, D-fructose and ethanol are not used as substrates. the catalytic efficiency for the reaction with beta-D-glucose and NADP+ (kcat/Km) is 7.8 fold higher compared to catalytic efficiency for the reaction with beta-D-glucose and NAD+); Saccharolobus solfataricus [Haferkamp 2011a]
- beta-D-glucose + NAD+ => D-glucono-1,5-lactone + NADH + H+; Thermoproteus tenax [Siebers 1997]
- beta-D-glucose + NADP+ -> D-glucono-1,5-lactone + NADPH + H+; Bos taurus, Oncorhynchus mykiss, Priestia megaterium, Thermoplasma acidophilum, Saccharolobus solfataricus, Bacillus subtilis, Bacillus subtilis NS168I-2, Sus scrofa, Corynebacterium sp., Corynebacterium sp. 93-1, Corynebacterium sp. 150-1, Nostoc sp., Schizothrix calcicola, Lyngbya lagerheimii, Chlorogloeopsis fritschii [Tranulis 1994, Yamamot 1990, Smith 1989, Hönes 1987, Giardina 1986, Strauss 1983, Carper 1983, Kobayashi 1982, Pulich 1973, Shatton 1971]
- beta-D-glucose + NADP+ -> D-glucono-1,5-lactone + NADPH + H+ (1% of the activity with NAD+); Corynebacterium sp., Corynebacterium sp. 93-1 [Kobayashi 1980b]
- beta-D-glucose + NADP+ -> D-glucono-1,5-lactone + NADPH + H+ (93% of the activity with NAD+); Bacillus sp. (in: Bacteria), Bacillus sp. (in: Bacteria) BG 1722 [Yokota 1979]
- beta-D-glucose + NADP+ -> D-glucono-1,5-lactone + NADPH + H+ (GDH-2 is absolutely specific for D-glucose. D-galactose, D-allose, D-mannose, D-xylose, L-arabinose, D-ribose, D-xylose, D-arabinose, L-xylose, D-glucosamine, 2-deoxy-D-glucose, D-fucose, D-lactose, D-maltose, D-fructose and ethanol were not used as substrates. kcat/Km of glucose in the reaction with NADP+ is about 8fold higher compared to kcat/Km of glucose in reaction with NAD+); Saccharolobus solfataricus [Haferkamp 2011a]
- beta-D-glucose + NADP+ -> D-glucono-1,5-lactone + NADPH + H+ (about 3times more active with NADP+ than with NAD+); Nostoc sp., Nostoc sp. MAC [Juhasz 1986]
- beta-D-glucose + NADP+ -> D-glucono-1,5-lactone + NADPH + H+ (although they can utilize both NAD+ and NADP+: GlcDH-III and GlcDH-IV prefer NAD+, and GlcDH-I and GlcDH-II prefer NADP+); Priestia megaterium [Nagao 1992]
- beta-D-glucose + NADP+ -> D-glucono-1,5-lactone + NADPH + H+ (the enzyme is highly specific for beta-D-glucose); Priestia megaterium [Pauly 1975]
- beta-D-glucose + NADP+ <=> D-glucono-1,5-lactone + NADPH + H+; Halobacterium salinarum [Bhaumik 1999]
- beta-D-glucose + NADP+ <=> D-glucono-1,5-lactone + NADPH + H+ (in the reverse reaction only 4% of the reaction occurs at neutral pH); Gluconobacter oxydans [Adachi 1980, Adachi 1982]
- beta-D-glucose + NADP+ <=> D-glucono-1,5-lactone + NADPH + H+ (the enzyme is specific for NADP+ and completely inactive with NAD+); Gluconobacter oxydans [Adachi 1980]

Enzyme: EC 1.1.1.47: glucose 1-dehydrogenase [NAD(P)+].
Class: Oxidoreductases > Acting on the CH-OH group of donors > With NAD+ or NADP+ as acceptor
Synonyms: alkali-resistant glucose 1-dehydrogenase, beta-D-glucose:NAD(P)+ 1-oxido-reductase, beta-D-glucose:NAD(P)+ 1-oxidoreductase, BmGlcDH-III, BmGlcDH-IV, bzgdh, D-glucose dehydrogenase (NAD(P)), EC 1.1.5.2, GDH, gdh-2, GDHB, general stress protein 74, GlcDH, GlcDH-I, GlcDH-II, GlcDH-IWG3, glucose 1-dehydrogenase, glucose 1-dehydrogenase 3, glucose 1-dehydrogenase B, glucose 1-dehydrogenase III, glucose 1-dehydrogenase IV, glucose dehydrogenase, glucose1-dehydrogenase, GluDH, GSP74, hexose phosphate dehydrogenase, hexose-6-phosphate dehydrogenase, LsGDH, More, NAD(P)-dependent glucose 1-dehydrogenase, NAD(P)-dependent glucose dehydrogenase, NAD(P)-dependent glucose-1-dehydrogenase, NAD-GDH, nicotinamide adenine dinucleotide (NAD)-linked glucose dehydrogenase, SsGDH, SSO3204
BRENDA pathways: Entner Doudoroff pathway; d-xylose degradation; pentose phosphate pathway
KEGG pathways: Biosynthesis of secondary metabolites; Galactose metabolism; Glutathione metabolism; Microbial metabolism in diverse environments; Pentose and glucuronate interconversions; Pentose phosphate pathway
MetaCyc pathways: D-galactose degradation II; D-xylose degradation IV; D-xylose degradation V; Entner-Doudoroff pathway I; Entner-Doudoroff pathway II (non-phosphorylative); Entner-Doudoroff pathway III (semi-phosphorylative); cytosolic NADPH production (yeast); formaldehyde oxidation I; heterolactic fermentation; pentose phosphate pathway (oxidative branch) I; superpathway of glycolysis and the Entner-Doudoroff pathway
Protein:
- Gluconobacter oxydans, Halobacterium salinarum, Thermoproteus tenax, Thermoplasma acidophilum, Bos taurus, Oncorhynchus mykiss, Priestia megaterium, Bacillus subtilis, Sus scrofa, Saccharolobus solfataricus, Nostoc sp., Nostoc sp. MAC, Bacillus subtilis NS168I-2, Corynebacterium sp., Corynebacterium sp. 150-1, Corynebacterium sp. 93-1, Chlorogloeopsis fritschii, Lyngbya lagerheimii, Schizothrix calcicola, Haloferax mediterranei, Enterobacter asburiae, Enterobacter asburiae PSI3, Gluconacetobacter diazotrophicus, Gluconacetobacter diazotrophicus PAL 3, Priestia megaterium MI286, Priestia megaterium M1286, Thermus thermophilus HB8, Bacillus licheniformis, Bacillus subtilis subsp. subtilis, Bacillus subtilis subsp. subtilis 168, Bacillus thuringiensis, Priestia megaterium AS1.223, Homo sapiens, Mus musculus, Oryctolagus cuniculus, Rattus norvegicus, Lysinibacillus sphaericus, Bacillus amyloliquefaciens, Bacillus amyloliquefaciens SB5, Bacillus thuringiensis serovar kurstaki, Bacillus thuringiensis serovar kurstaki KCCM 11429, Aspergillus niger, Exiguobacterium sibiricum [Adachi 1980, Bhaumik 1999, Siebers 1997, John 1994, Tranulis 1994, Nagao 1992, Bright 1991, Hilt 1991, Persson 1990, Yamamot 1990, Smith 1989, Carper 1988, Maurer 1987, Hönes 1987, Giardina 1986, Juhasz 1986, Maurer 1985, Strauss 1983, Carper 1983, Ramaley 1983, Thompson 1983, Adachi 1982, Kobayashi 1982, Campbell 1982, Kobayashi 1980a]
- further papers [Kobayashi 1980b, Fujita 1977, Pauly 1977, Pauly 1975, Pulich 1973, Shatton 1971, Thompson 1970, Pire 2004, Theodossis 2005, Yun 2005, Sharma 2005, Luna 2006, Pal 1987, Heilmann 1988, Kanaujia 2007, Vazquez-Figueroa 2007, Xu 2007, Senesi 2010, Alcina 2010, Gomez-Sanchez 2009, Rogoff 2010, Yang 2013, Pongtharangkul 2015, Yu 2016, Gao 2016]
- further papers [Hyun 2016, Stolarczyk 2020, Zhang 2020, Liu 2019, Plz 2020]
- D-ribose producing mutant; Bacillus sp. (in: Bacteria), Bacillus sp. (in: Bacteria) BG 1722 [Yokota 1979]
- IFO 12200; Bacillus licheniformis [Baik 2003]
- IFO 13719; Bacillus subtilis [Baik 2003]
- commercial preparation; Priestia megaterium [Muratsubaki 2008]
- gene ST1704; Sulfurisphaera tokodaii, Sulfurisphaera tokodaii 7 [Ohshima 2003]
- light grown and dark-grown; Nostoc sp. [Pulich 1973]
- mutant strain IWG3, wild-type strain IFO 15308; Priestia megaterium [Baik 2003]
- A0A068FPP9; Bacillus sp. (in: Bacteria), Bacillus sp. (in: Bacteria) ZJ [Ding 2017]
- A6N8S2; Bacillus subtilis [Park 2010]
- gdh (O93715); Saccharolobus solfataricus [Lamble 2003, Milburn 2006, Nowak 2017]
- gdh (Q977U7); Haloferax mediterranei, Haloferax mediterranei DSM 1411 [Britton 2006]
- gdh3 (Q97U21); Saccharolobus solfataricus, Saccharolobus solfataricus DSM 1617 [Haferkamp 2011a, Haferkamp 2011b]
- gdhAlpha (Q8GQE7) (FERM BP-7306 strain SM-4); Burkholderia cepacia [Inose 2003]
- gdhI (P39482); Priestia megaterium IAM 1030 [Mitamura 1989]
- gdhI (P39482), P40288; Priestia megaterium [Mitamura 1989]
- gdhIV (P39485); Priestia megaterium [Nishioka 2012]
- glcDH (C5IFU0); Lysinibacillus sphaericus, Lysinibacillus sphaericus G10 [Ding 2010, Ding 2013, Lu 2014]
- P40288; Priestia megaterium, Priestia megaterium IWG3, Priestia megaterium IGW3 [Kataoka 1998, Yamamoto 2001, Yamamoto 2000, Baik 2005, Ulmer 1983, Froeschle 1984, Mitamura 1989, Makino 1989, Qian 2020]

References:
[Adachi 1980] Adachi, O.; Matsushita, K.; Shinagawa, E.; Ameyama, M. Crystallization and characterization of NADP-dependent D-glucose dehydrogenase from Gluconobacter suboxydans (1980), Agric. Biol. Chem., 44, 301-308.
[Kataoka 1998] Kataoka, M.; Rohani, L.P.S.; Wada, M.; Kita, K.; Yanase, H.; Urabe, I.; Shimizu, S. Escherichia coli transformant expressing the glucose dehydrogenase gene from Bacillus megaterium as a cofactor regenerator in a chiral alcohol production system (1998), Biosci. Biotechnol. Biochem., 62, 167-169.
[Yamamoto 2001] Yamamoto, K.; Kurisi, G.; Kusunoki, M.; Tabata, S.; Urabe, I.; Osaki, S. Crystal structure of glucose dehydrogenase from Bacillus megaterium IWG3 at 1.7 A resolution (2001), J. Biochem., 129, 303-312.
[Bhaumik 1999] Bhaumik, S.R.; Sonawat, H.M. Kinetic mechanism of glucose dehydrogenase from Halobacterium salinarum (1999), Indian J. Biochem. Biophys., 36, 143-149.
[Siebers 1997] Siebers, B.; Wendisch, V.F.; Hensel, R. Carbohydrate metabolism in thermoproteus tenax: in vivo utilization of the non-phosphorylative Entner-Doudoroff pathway and characterization of its first enzyme, glucose dehydrogenase (1997), Arch. Microbiol., 168, 120-127.
[John 1994] John, J.; Crennell, S.J.; Hough, D.W.; Danson, M.J.; Taylor, G.L. The crystal structure of glucose dehydrogenase from Thermoplasma acidophilum (1994), Structure, 15, 385-393.
[Tranulis 1994] Tranulis, M.A.; Christophersen, B.; Borrebaek, B. Glucose dehydrogenase in beef (Bos taurus) and rainbow trout (Oncorhynchus mykiss) liver: a comparative study (1994), Comp. Biochem. Physiol. B, 109, 427-435.
[Nagao 1992] Nagao, T.; Mitamura, T.; Wang, X.H.; Negoro, S.; Yomo, T.; Urabe, I.; Okada, H. Cloning, nucleotide sequences, and enzymatic properties of glucose dehydrogenase isoenzymes from Bacillus megaterium IAM1030 (1992), J. Bacteriol., 174, 5013-5020.
[Bright 1991] Bright, J.R.; Mackness, R.; Danson, M.J.; Hough, D.W.; Taylor, G.L.; Towner, P. Crystallization and preliminary crystallographic study of glucose dehydrogenase from the archaebacterium Thermoplasma acidophilum (1991), J. Mol. Biol., 22, 143-144.
[Hilt 1991] Hilt, W.; Pfleidere, G.; Fortnagel, P. Glucose dehydrogenase from Bacillus subtilis expressed in Escherichia coli I: purification, characterization and comparison with glucose dehydrogenase from Bacillus megaterium (1991), Biochim. Biophys. Acta, 1076, 298-304.
[Persson 1990] Persson, M.; Bulow, L.; Mosbach, K. Purification and site-specific immobilization of genetically engineered glucose dehydrogenase on thiopropyl-sepharose (1990), FEBS Lett., 270, 41-44.
[Yamamot 1990] Yamamot, K.; Nagao, T.; Makino, Y.; Urabe, I.; Okada, H. Characterization of mutant glucose dehydrogenase with increasing stability (1990), Ann. N. Y. Acad. Sci., 613, 362-365.
[Smith 1989] Smith, L.D.; Budgen, N.; Bungard, S.J.; Danson, M.J.; Hough, D.W. Purification and characterization of glucose dehydrogenase from the thermoacidophilic archaebacterium Thermoplasma acidophilum (1989), Biochem. J., 261, 973-977.
[Carper 1988] Carper, W.R.; Groutas, W.C.; Coffin, D.B. Affinity chromatography of glucose dehydrogenase (1988), Experientia, 44, 29-32.
[Maurer 1987] Maurer, e.; Pfleiderer, G. Reversible pH-induced dissociation of glucose dehydrogenase from Bacillus megaterium. II. Kinetics and mechanism (1987), Z. Naturforsch. C, 42, 907-915.
[Hönes 1987] Hönes, J.; Jany, K.D.; Pfleiderer, G.; Wagner, A.F.V. An integrated prediction of secondary, tertiary and quarternary structure of glucose dehydrogenase (1987), FEBS Lett., 212, 193-198.
[Giardina 1986] Giardina, P.; DeBasia, M.G.; DeRosa, M.; Gambacort, A.; Buonocore, V. Glucose dehydrogenase from the thermoacidophilic archaebacterium Sulfolobus solfataricus (1986), Biochem. J., 239, 517-522.
[Juhasz 1986] Juhasz, A.; Csizmadia, V.; Borbely, G.; Udvardy, J.; Farkas, G.L. The pyridine nucleotide-dependent D-glucose dehydrogenase of Nostoc sp. strain Mac, a cyanobacterium, is subject to thioredoxin modulation (1986), FEBS Lett., 194, 121-125.
[Maurer 1985] Maurer, E.; Pfleiderer, G. Reversible pH-induced dissociation of glucose dehydrogenase from Bacillus megaterium. I. Conformational and functional changes (1985), Biochim. Biophys. Acta, 827, 381-388.
[Strauss 1983] Strauss, N. Role of glucose dehydrogenase in germination of Bacillus subtilis spores (1983), FEMS Microbiol. Lett., 20, 379-384.
[Carper 1983] Carper, W.R.; Campbell, D.P.; Morrical, S.W.; Thompson, R.E. Characterization studies of glucose dehydrogenase (1983), Experientia, 39, 1295-1297.
[Ramaley 1983] Ramaley, R.F.; Vasantha, N. Glycerol protection and purification of Bacillus subtilis glucose dehydrogenase (1983), J. Biol. Chem., 258, 12558-12565.
[Thompson 1983] Thompson, R.E.; Morrical, S.W.; Campbell, D.P.; Carper, W.R. Guanidinium- and temperature-induced conformational changes in glucose dehydrogenase (1983), Biochim. Biophys. Acta, 745, 279-284.
[Adachi 1982] Adachi, O.; Ameyama, M. D-glucose dehydrogenase from Gluconobacter suboxydans (1982), Methods Enzymol., 89, 159-163.
[Kobayashi 1982] Kobayashi, Y.; Ueyama, H.; Horikoshi, K. Comparative studies of NAD+-dependent maltose dehydrogenase and D-glucose dehydrogenase produced by two strains of alkalophilic Corynebacterium species (1982), Agric. Biol. Chem., 46, 2139-2142.
[Campbell 1982] Campbell, D.P.; Carper, W.R.; Thompson, R.E. Bovine liver glucose dehydrogenase: isolation and characterization (1982), Arch. Biochem. Biophys., 215, 289-301.
[Kobayashi 1980a] Kobayashi, Y.; Ueyama, H.; Horikoshi, K. NAD-dependent maltose dehydrogenase and NAD-dependent D-glucose dehydrogenase of alkalophilic Corynebacterium sp. No. 150-1 (1980), Agric. Biol. Chem., 44, 2837-2841.
[Kobayashi 1980b] Kobayashi, Y.; Horikoshi, K. Purification and properties of NAD-dependent D-glucose dehydrogenase produced by alkalophilic Crynebacterium sp. No. 93-1 (1980), Agric. Biol. Chem., 44, 2261-2269.
[Yokota 1979] Yokota, A.; Sasajima, K.; Yoneda, M. Reactivation of inactivated D-glucose dehydrogenase of a Bacillus species by pyridine and adenine nucleotides (1979), Agric. Biol. Chem., 43, 271-278.
[Fujita 1977] Fujita, Y.; Ramaley, R.; Freese, E. Location and properties of glucose dehydrogenase in sporulating cells and spores of Bacillus subtilis (1977), J. Bacteriol., 132, 282-293.
[Pauly 1977] Pauly, H.E.; Pfleiderer, G. Conformational and functional aspects of the reversible dissociation and denaturation of glucose dehydrogenase (1977), Biochemistry, 16, 4599-4604.
[Pauly 1975] Pauly, H.E.; Pfleiderer, G. D-Glucose dehydrogenase from Bacillus megaterium M1286: purification, properties and structure (1975), Hoppe-Seyler's Z. Physiol. Chem., 356, 1613-1623.
[Pulich 1973] Pulich, W.M.; van Baalen, C. Pyridine nucleotide-dependent glucose dehydrogenase activity in blue-green algae (1973), J. Biol. Chem., 114, 28-33.
[Shatton 1971] Shatton, J.B.; Halver, J.E.; Weinhouse, S. Glucose (hexose 6-phosphate) dehydrogenase in liver of rainbow trout (1971), J. Biol. Chem., 246, 4878-4885.
[Thompson 1970] Thompson, R.E.; Carper, W.R. Glucose dehydrogenase from pig liver. I. Isolation and purification (1970), Biochim. Biophys. Acta, 198, 397-406.
[Baik 2003] Baik, S.H.; Ide, T.; Yoshida, H.; Kagami, O.; Harayama, S. Significantly enhanced stability of glucose dehydrogenase by directed evolution (2003), Appl. Microbiol. Biotechnol., 61, 329-335.
[Pire 2004] Pire, C.; Marhuenda-Egea, F.C.; Esclapez, J.; Alcaraz, L.; Ferrer, J.; Bonete, M.J. Stability and enzymatic studies of glucose dehydrogenase from the archaeon Haloferax mediterranei in reverse micelles (2004), Biocatal. Biotransform., 22, 17-23.
[Inose 2003] Inose, K.; Fujikawa, M.; Yamazaki, T.; Kojima, K.; Sode, K. Cloning and expression of the gene encoding catalytic subunit of thermostable glucose dehydrogenase from Burkholderia cepacia in Escherichia coli (2003), Biochim. Biophys. Acta, 1645, 133-138.
[Lamble 2003] Lamble, H.J.; Heyer, N.I.; Bull, S.D.; Hough, D.W.; Danson, M.J. Metabolic pathway promiscuity in the archaeon Sulfolobus solfataricus revealed by studies on glucose dehydrogenase and 2-keto-3-deoxygluconate aldolase (2003), J. Biol. Chem., 278, 34066-34072.
[Ohshima 2003] Ohshima, T.; Ito, Y.; Sakuraba, H.; Goda, S.; Kawarabayasi, Y. The Sulfolobus tokodaii gene ST1704 codes highly thermostable glucose dehydrogenase (2003), J. Mol. Catal. B, 23, 281-289.
[Theodossis 2005] Theodossis, A.; Milburn, C.C.; Heyer, N.I.; Lamble, H.J.; Hough, D.W.; Danson, M.J.; Taylor, G.L. Preliminary crystallographic studies of glucose dehydrogenase from the promiscuous Entner-Doudoroff pathway in the hyperthermophilic archaeon Sulfolobus solfataricus (2005), Acta Crystallogr. Sect. F, F61, 112-115.
[Yun 2005] Yun, H.; Choi, H.L.; Fadnavis, N.W.; Kim, B.G. Stereospecific synthesis of (R)-2-hydroxy carboxylic acids using recombinant E. coli BL21 overexpressing YiaE from Escherichia coli K12 and glucose dehydrogenase from Bacillus subtilis (2005), Biotechnol. Prog., 21, 366-371.
[Sharma 2005] Sharma, V.; Kumar, V.; Archana, G.; Kumar, G.N. Substrate specificity of glucose dehydrogenase (GDH) of Enterobacter asburiae PSI3 and rock phosphate solubilization with GDH substrates as C sources (2005), Can. J. Microbiol., 51, 477-482.
[Luna 2006] Luna, M.F.; Bernardelli, C.E.; Galar, M.L.; Boiardi, J.L. Glucose metabolism in batch and continuous cultures of Gluconacetobacter diazotrophicus PAL 3 (2006), Curr. Microbiol., 52, 163-168.
[Milburn 2006] Milburn, C.C.; Lamble, H.J.; Theodossis, A.; Bull, S.D.; Hough, D.W.; Danson, M.J.; Taylor, G.L. The structural basis of substrate promiscuity in glucose dehydrogenase from the hyperthermophilic archaeon Sulfolobus solfataricus (2006), J. Biol. Chem., 281, 14796-14804.
[Yamamoto 2000] Yamamoto, K.; Kusunoki, M.; Urabe, I.; Tabata, S.; Osaki, S. Crystallization and preliminary X-ray analysis of glucose dehydrogenase from Bacillus megaterium IWG3 (2000), Acta Crystallogr. Sect. D, 56, 1443-1445.
[Baik 2005] Baik, S.H.; Michel, F.; Aghajari, N.; Haser, R.; Harayama, S. Cooperative effect of two surface amino acid mutations (Q252L and E170K) in glucose dehydrogenase from Bacillus megaterium IWG3 on stabilization of its oligomeric state (2005), Appl. Environ. Microbiol., 71, 3285-3293.
[Ulmer 1983] Ulmer, W.; Froeschle, M.; Jany, K.D. Evidence for an essential histidine residue in glucose dehydrogenase from Bacillus megaterium and sequence analysis of the peptides labeled with bromoacetyl pyridine (1983), Eur. J. Biochem., 136, 183-194.
[Froeschle 1984] Froeschle, M.; Ulmer, W.; Jany, K.D. Tyrosine modification of glucose dehydrogenase from Bacillus megaterium. Effect of tetranitromethane on the enzyme in the tetrameric and monomeric state (1984), Eur. J. Biochem., 142, 533-540.
[Pal 1987] Pal, G.P.; Jany, K.D.; Saenger, W. Crystallization of and X-ray investigations on glucose dehydrogenase from Bacillus megaterium (1987), Eur. J. Biochem., 167, 123-124.
[Heilmann 1988] Heilmann, H.J.; Maegert, H.J.; Gassen, H.G. Identification and isolation of glucose dehydrogenase genes of Bacillus megaterium M1286 and their expression in Escherichia coli (1988), Eur. J. Biochem., 174, 485-490.
[Mitamura 1989] Mitamura, T.; Urabe, I.; Okada, H. Enzymatic properties of isozymes and variants of glucose dehydrogenase from Bacillus megaterium (1989), Eur. J. Biochem., 186, 389-393.
[Makino 1989] Makino, Y.; Negoro, S.; Urabe, I.; Okada, H. Stability-increasing mutants of glucose dehydrogenase from Bacillus megaterium IWG3 (1989), J. Biol. Chem., 264, 6381-6385.
[Kanaujia 2007] Kanaujia, S.P.; Ranjani, C.V.; Jeyakanthan, J.; Nishida, M.; Kitamura, Y.; Baba, S.; Ebihara, A.; Shimizu, N.; Nakagawa, N.; Shinkai, A.; Yamamoto, M.; Kuramitsu, S.; Shiro, Y.; Sekar, K.; Yokoyama, S. Preliminary X-ray crystallographic study of glucose dehydrogenase from Thermus thermophilus HB8 (2007), Acta Crystallogr. Sect. F, 63, 446-448.
[Muratsubaki 2008] Muratsubaki, H.; Enomoto, K.; Soejima, A.; Satake, K. An enzyme cycling method for measurement of allantoin in human serum (2008), Anal. Biochem., 378, 65-70.
[Vazquez-Figueroa 2007] Vazquez-Figueroa, E.; Chaparro-Riggers, J.; Bommarius, A.S. Development of a thermostable glucose dehydrogenase by a structure-guided consensus concept (2007), ChemBioChem, 8, 2295-2301.
[Xu 2007] Xu, Z.; Jing, K.; Liu, Y.; Cen, P. High-level expression of recombinant glucose dehydrogenase and its application in NADPH regeneration (2007), J. Ind. Microbiol. Biotechnol., 34, 83-90.
[Senesi 2010] Senesi, S.; Csala, M.; Marcolongo, P.; Fulceri, R.; Mandl, J.; Banhegyi, G.; Benedetti, A. Hexose-6-phosphate dehydrogenase in the endoplasmic reticulum (2010), Biol. Chem., 391, 1-8.
[Ding 2010] Ding, H.T.; Du, Y.Q.; Liu, D.F.; Li, Z.L.; Chen, X.J.; Zhao, Y.H. Cloning and expression in E. coli of an organic solvent-tolerant and alkali-resistant glucose 1-dehydrogenase from Lysinibacillus sphaericus G10 (2010), Biores. Technol., 102, 1528-1536.
[Alcina 2010] Alcina, A.; Ramagopalan, S.V.; Fernandez, O.; Catala-Rabasa, A.; Fedetz, M.; Ndagire, D.; Leyva, L.; Arnal, C.; Delgado, C.; Lucas, M.; Izquierdo, G.; Ebers, G.C.; Matesanz, F. Hexose-6-phosphate dehydrogenase: a new risk gene for multiple sclerosis (2010), Eur. J. Hum. Genet., 18, 618-620.
[Gomez-Sanchez 2009] Gomez-Sanchez, E.P.; Gomez-Sanchez, M.T.; de Rodriguez, A.F.; Romero, D.G.; Warden, M.P.; Plonczynski, M.W.; Gomez-Sanchez, C.E. Immunohistochemical demonstration of the mineralocorticoid receptor, 11beta-hydroxysteroid dehydrogenase-1 and -2, and hexose-6-phosphate dehydrogenase in rat ovary (2009), J. Histochem. Cytochem., 57, 633-641.
[Rogoff 2010] Rogoff, D.; Black, K.; McMillan, D.R.; White, P.C. Contribution of hexose-6-phosphate dehydrogenase to NADPH content and redox environment in the endoplasmic reticulum (2010), Redox Rep., 15, 64-70.
[Haferkamp 2011a] Haferkamp, P.; Kutschki, S.; Treichel, J.; Hemeda, H.; Sewczyk, K.; Hoffmann, D.; Zaparty, M.; Siebers, B. An additional glucose dehydrogenase from Sulfolobus solfataricus: fine-tuning of sugar degradation? (2011), Biochem. Soc. Trans., 39, 77-81.
[Yang 2013] Yang, Y.; Wei, B.; Zhao, Y.; Wang, J. Construction of an integrated enzyme system consisting azoreductase and glucose 1-dehydrogenase for dye removal (2013), Biores. Technol., 130, 517-521.
[Nishioka 2012] Nishioka, T.; Yasutake, Y.; Nishiya, Y.; Tamura, T. Structure-guided mutagenesis for the improvement of substrate specificity of Bacillus megaterium glucose 1-dehydrogenase IV (2012), FEBS J., 279, 3264-3275.
[Park 2010] Park, H.J.; Jung, J.; Choi, H.; Uhm, K.N.; Kim, H.K. Enantioselective bioconversion using Escherichia coli cells expressing Saccharomyces cerevisiae reductase and Bacillus subtilis glucose dehydrogenase (2010), J. Microbiol. Biotechnol., 20, 1300-6.
[Britton 2006] Britton, K.L.; Baker, P.J.; Fisher, M.; Ruzheinikov, S.; Gilmour, D.J.; Bonete, M.J.; Ferrer, J.; Pire, C.; Esclapez, J.; Rice, D.W. Analysis of protein solvent interactions in glucose dehydrogenase from the extreme halophile Haloferax mediterranei (2006), Proc. Natl. Acad. Sci. USA, 103, 4846-4851.
[Haferkamp 2011b] Haferkamp, P. Biochemical studies of enzymes involved in glycolysis of the thermoacidophilic crenarchaeon Sulfolobus solfataricus (2011), PH. D. Thesis Universität Duisburg-Essen, 2011, 0000.
[Pongtharangkul 2015] Pongtharangkul, T.; Chuekitkumchorn, P.; Suwanampa, N.; Payongsri, P.; Honda, K.; Panbangred, W. Kinetic properties and stability of glucose dehydrogenase from Bacillus amyloliquefaciens SB5 and its potential for cofactor regeneration (2015), AMB Express, 5, 68.
[Yu 2016] Yu, T.; Li, J.; Zhu, L.; Hu, D.; Deng, C.; Cai, Y.; Wu, M. Reduction of m-chlorophenacyl chloride coupled with regeneration of NADPH by recombinant Escherichia coli cells co-expressing both carbonyl reductase and glucose 1-dehydrogenase (2016), Ann. Microbiol., 66, 343-350.
[Gao 2016] Gao, F.; Ding, H.; Xu, X.; Zhao, Y. A self-sufficient system for removal of synthetic dye by coupling of spore-displayed triphenylmethane reductase and glucose 1-dehydrogenase (2016), Environ. Sci. Pollut. Res. Int., 23, 21319-21326.
[Ding 2013] Ding, H.; Gao, F.; Liu, D.; Li, Z.; Xu, X.; Wu, M.; Zhao, Y. Significant improvement of thermal stability of glucose 1-dehydrogenase by introducing disulfide bonds at the tetramer interface (2013), Enzyme Microb. Technol., 53, 365-372.
[Lu 2014] Lu, L.; Yang, Y.; Lin, H.; Gao, F.; Zhao, Y. Construction, expression and characterization of fusion enzyme containing azoreductase and glucose 1-dehydrogenase for dye removal (2014), Int. Biodeter. Biodegrad., 87, 81-86.
[Hyun 2016] Hyun, J.; Abigail, M.; Choo, J.W.; Ryu, J.; Kim, H.K. Effects of N-/C-terminal extra tags on the optimal reaction conditions, activity, and quaternary structure of Bacillus thuringiensis glucose 1-dehydrogenase (2016), J. Microbiol. Biotechnol., 26, 1708-1716.
[Nowak 2017] Nowak, C.; Pick, A.; Lommes, P.; Sieber, V. Enzymatic reduction of nicotinamide biomimetic cofactors using an engineered glucose dehydrogenase providing a regeneration system for artificial cofactors (2017), ACS Catal., 7, 5202-5208 .
[Stolarczyk 2020] Stolarczyk, K.; Rogalski, J.; Bilewicz, R. NAD(P)-dependent glucose dehydrogenase applications for biosensors, bioelectrodes, and biofuel cells (2020), Bioelectrochemistry, 135, 107574 .
[Zhang 2020] Zhang, X.; Zheng, L.; Wu, D.; Zhou, R.; Liu, Z.; Zheng, Y. Production of tert-butyl (3R,5S)-6-chloro-3,5-dihydroxyhexanoate using carbonyl reductase coupled with glucose dehydrogenase with high space-time yield (2020), Biotechnol. Prog., 36, e2900 .
[Liu 2019] Liu, X.; Du, X.; Feng, J.; Wu, M.; Lin, J.; Guan, J.; Wang, T.; Zhang, Z. Co-immobilization of short-chain dehydrogenase/reductase and glucose dehydrogenase for the efficient production of (±)-ethyl mandelate (2019), Catal. Lett., 149, 1710-1720 .
[Qian 2020] Qian, W.; Ou, L.; Li, C.; Pan, J.; Xu, J.; Chen, Q.; Zheng, G. Evolution of glucose dehydrogenase for cofactor regeneration in bioredox processes with denaturing agents (2020), ChemBioChem, 21, 2680-2688 .
[Plz 2020] Plz, M.; Petrovicova, T.; Rebros, M. Semi-continuous flow biocatalysis with affinity co-immobilized ketoreductase and glucose dehydrogenase (2020), Molecules, 25, 4278 .
[Ding 2017] Ding, H.; Gao, F.; Yu, Y.; Chen, B. Biochemical and computational insights on a novel acid-resistant and thermal-stable glucose 1-dehydrogenase (2017), Int. J. Mol. Sci., 18, 1198 .